Effectors of microglia function associated with neurodegeneration and how microglia damage or kills neurons
Microglial Turnover in Ageing-Related Neurodegeneration: Therapeutic Avenue to Intervene in Disease Progression. Shofiul Azam, et al. Cells. 2021 Jan;10(1):150. PMC7828713, F1

Effectors of microglia function associated with neurodegeneration and how microglia damage or kills neurons. Microglia have both host-defensive and detrimental actions, depending on the scenario. When they encounter aberrant or misfolded proteins—such as Aβ, aggregated α-synuclein, oxidised or mSOD1, or PrPSc—they function as sentinels, protective hosts. In response to these toxic stimuli, microglia attempt to clear aggregated Aβ, α-synuclein or mSOD1 via SRs and other PRRs. However, the nature of the aberrant proteins or their continued production disrupts microglial housekeeping functions. Several pathways activate: NADPH oxidase produces superoxide and derivative oxidants; iNOS produces nitric oxide derivatives, glutamate, cathepsin B and other proteases, and that produces stressed neurons. These processes dysregulate the microglial host-defensive mechanism, leading to an exaggerated proinflammatory response, neurotoxicity and neurodegeneration. Microglia also include tumour necrosis factor (TNF) as an indirect pathway to damage or kill neurons via reducing brain-derived neurotrophic factor (BDNF) and insulin-like growth factor (IGF) production. Neurodegenerative diseases such as AD, ALS and HD, furthermore, cause mutations in specific genes that lead to self-autonomous dysregulation of host defence. This initiates or exaggerates proinflammatory responses, resulting in neurotoxicity and neurodegeneration. In this way, when mutations in TDP-43, progranulin and Trem2 increase (↑), they affect phagocytosis and associated degradation pathways. Similarly, mutations in mSOD and HTT (↑) also affect inflammasome activation and neuronal killing pathways. On the other hand, mutations in C9orf72 can affect both phagocytosis and inflammasome pathways. In normal physiology, a microglia-autonomous mechanism controls the scenario by clearing (↓) mutant or aberrant proteins (adapted from ref. []).

Possible Homo sapiens genes, matched automatically to the figure's text: C9orf72, TREM2, HTT
